Reaction: PMF [side 1] + pravastatin sodium [side 1] = PMF [side 2] + pravastatin sodium [side 2]
Mass and charge balanced. Transport between compartments.
Compounds:
- PMF (MNXM01; mnx:PMF), H, charge 1, SMILES [H+]
- pravastatin sodium (MNXM160467; chebi:8361), C23H35NaO7, charge 0, SMILES CC[C@H](C)C(=O)O[C@H]1C[C@H](O)C=C2C=C[C@H](C)[C@H](CC[C@@H](O)C[C@@H](O)CC(=O)[O-])[C@H]21.[Na+]

The same reaction in each source database:
- BiGG: H+ [cytosol] + Pravastatin [cytosol] = H+ [extracellular] + Pravastatin [extracellular]

Names: Uptake of pravastatin by enterocytes via proton coupled mechanism

Source identifiers: BiGG PVSHtu
MetaNetX MNXR162422
